ZLN005
organism not stated, Comparative Toxicogenomics Database, MeSH C581161

ZLN005 results in increased activity of protein:
- PPARGC1A (PMID 36269211)
